Acrolein (part 9 of 29)
Homo sapiens, Comparative Toxicogenomics Database, MeSH D000171

- [Acrolein co-treated with methacrylaldehyde co-treated with alpha-pinene co-treated with Ozone] results in decreased expression of EWSR1 mRNA (PMID 32699268)
- [Air Pollutants results in increased abundance of [Acrolein co-treated with methacrylaldehyde co-treated with alpha-pinene co-treated with Ozone]] which results in decreased expression of EWSR1 mRNA (PMID 32699268)
- [Acrolein co-treated with methacrylaldehyde co-treated with Ozone] results in increased oxidation of EXD2 mRNA (PMID 32845096)
- [Acrolein co-treated with methacrylaldehyde co-treated with alpha-pinene co-treated with Ozone] results in increased oxidation of EXO1 mRNA (PMID 32699268)
- [Air Pollutants results in increased abundance of [Acrolein co-treated with methacrylaldehyde co-treated with alpha-pinene co-treated with Ozone]] which results in increased oxidation of EXO1 mRNA (PMID 32699268)
- [Acrolein co-treated with methacrylaldehyde co-treated with alpha-pinene co-treated with Ozone] results in increased oxidation of EXOC3 mRNA (PMID 32699268)
- [Air Pollutants results in increased abundance of [Acrolein co-treated with methacrylaldehyde co-treated with alpha-pinene co-treated with Ozone]] which results in increased oxidation of EXOC3 mRNA (PMID 32699268)
- [Acrolein co-treated with methacrylaldehyde co-treated with alpha-pinene co-treated with Ozone] results in increased oxidation of EXOC4 mRNA (PMID 32699268)
- [Acrolein co-treated with methacrylaldehyde co-treated with Ozone] results in increased oxidation of EXOC4 mRNA (PMID 32845096)
- [Air Pollutants results in increased abundance of [Acrolein co-treated with methacrylaldehyde co-treated with alpha-pinene co-treated with Ozone]] which results in increased oxidation of EXOC4 mRNA (PMID 32699268)
- [Acrolein co-treated with methacrylaldehyde co-treated with alpha-pinene co-treated with Ozone] results in increased oxidation of EXOSC5 mRNA (PMID 32699268)
- [Air Pollutants results in increased abundance of [Acrolein co-treated with methacrylaldehyde co-treated with alpha-pinene co-treated with Ozone]] which results in increased oxidation of EXOSC5 mRNA (PMID 32699268)
- [Acrolein co-treated with methacrylaldehyde co-treated with alpha-pinene co-treated with Ozone] affects the expression of EYA1 mRNA (PMID 32699268)
- [Air Pollutants results in increased abundance of [Acrolein co-treated with methacrylaldehyde co-treated with alpha-pinene co-treated with Ozone]] which affects the expression of EYA1 mRNA (PMID 32699268)
- [Acrolein co-treated with methacrylaldehyde co-treated with alpha-pinene co-treated with Ozone] results in increased oxidation of EZR mRNA (PMID 32699268)
- [Air Pollutants results in increased abundance of [Acrolein co-treated with methacrylaldehyde co-treated with alpha-pinene co-treated with Ozone]] which results in increased oxidation of EZR mRNA (PMID 32699268)
- [Acrolein co-treated with methacrylaldehyde co-treated with alpha-pinene co-treated with Ozone] results in increased expression of F11R mRNA (PMID 32699268)
- [Acrolein co-treated with methacrylaldehyde co-treated with Ozone] results in increased expression of F11R mRNA (PMID 32845096)
- [Air Pollutants results in increased abundance of [Acrolein co-treated with methacrylaldehyde co-treated with alpha-pinene co-treated with Ozone]] which results in increased expression of F11R mRNA (PMID 32699268)
- [Acrolein co-treated with methacrylaldehyde co-treated with alpha-pinene co-treated with Ozone] results in increased oxidation of FAH mRNA (PMID 32699268)
- [Air Pollutants results in increased abundance of [Acrolein co-treated with methacrylaldehyde co-treated with alpha-pinene co-treated with Ozone]] which results in increased oxidation of FAH mRNA (PMID 32699268)
- [Acrolein co-treated with methacrylaldehyde co-treated with alpha-pinene co-treated with Ozone] results in increased expression of FAM114A1 mRNA (PMID 32699268)
- [Air Pollutants results in increased abundance of [Acrolein co-treated with methacrylaldehyde co-treated with alpha-pinene co-treated with Ozone]] which results in increased expression of FAM114A1 mRNA (PMID 32699268)
- [Acrolein co-treated with methacrylaldehyde co-treated with alpha-pinene co-treated with Ozone] results in increased oxidation of FAM133B mRNA (PMID 32699268)
- [Acrolein co-treated with methacrylaldehyde co-treated with Ozone] results in increased oxidation of FAM133B mRNA (PMID 32845096)
- [Air Pollutants results in increased abundance of [Acrolein co-treated with methacrylaldehyde co-treated with alpha-pinene co-treated with Ozone]] which results in increased oxidation of FAM133B mRNA (PMID 32699268)
- [Acrolein co-treated with methacrylaldehyde co-treated with Ozone] results in increased expression of FAM156B mRNA (PMID 32845096)
- [Acrolein co-treated with methacrylaldehyde co-treated with alpha-pinene co-treated with Ozone] results in increased expression of FAM193A mRNA (PMID 32699268)
- [Air Pollutants results in increased abundance of [Acrolein co-treated with methacrylaldehyde co-treated with alpha-pinene co-treated with Ozone]] which results in increased expression of FAM193A mRNA (PMID 32699268)
- [Acrolein co-treated with methacrylaldehyde co-treated with alpha-pinene co-treated with Ozone] results in increased oxidation of FAM216A mRNA (PMID 32699268)
- [Air Pollutants results in increased abundance of [Acrolein co-treated with methacrylaldehyde co-treated with alpha-pinene co-treated with Ozone]] which results in increased oxidation of FAM216A mRNA (PMID 32699268)
- [Acrolein co-treated with methacrylaldehyde co-treated with alpha-pinene co-treated with Ozone] results in decreased expression of FAM47E-STBD1 mRNA (PMID 32699268)
- [Air Pollutants results in increased abundance of [Acrolein co-treated with methacrylaldehyde co-treated with alpha-pinene co-treated with Ozone]] which results in decreased expression of FAM47E-STBD1 mRNA (PMID 32699268)
- [Acrolein co-treated with methacrylaldehyde co-treated with alpha-pinene co-treated with Ozone] results in increased expression of FAM50B mRNA (PMID 32699268)
- [Air Pollutants results in increased abundance of [Acrolein co-treated with methacrylaldehyde co-treated with alpha-pinene co-treated with Ozone]] which results in increased expression of FAM50B mRNA (PMID 32699268)
- [Acrolein co-treated with methacrylaldehyde co-treated with Ozone] results in decreased expression of FAM53A mRNA (PMID 32845096)
- [Acrolein co-treated with methacrylaldehyde co-treated with alpha-pinene co-treated with Ozone] results in increased expression of FAM53B mRNA (PMID 32699268)
- [Air Pollutants results in increased abundance of [Acrolein co-treated with methacrylaldehyde co-treated with alpha-pinene co-treated with Ozone]] which results in increased expression of FAM53B mRNA (PMID 32699268)
- [Acrolein co-treated with methacrylaldehyde co-treated with alpha-pinene co-treated with Ozone] results in increased oxidation of FANCD2 mRNA (PMID 32699268)
- [Air Pollutants results in increased abundance of [Acrolein co-treated with methacrylaldehyde co-treated with alpha-pinene co-treated with Ozone]] which results in increased oxidation of FANCD2 mRNA (PMID 32699268)
- [Acrolein co-treated with methacrylaldehyde co-treated with alpha-pinene co-treated with Ozone] results in increased oxidation of FARSA mRNA (PMID 32699268)
- [Acrolein co-treated with methacrylaldehyde co-treated with Ozone] results in increased oxidation of FARSA mRNA (PMID 32845096)
- [Air Pollutants results in increased abundance of [Acrolein co-treated with methacrylaldehyde co-treated with alpha-pinene co-treated with Ozone]] which results in increased oxidation of FARSA mRNA (PMID 32699268)
- [Acrolein co-treated with methacrylaldehyde co-treated with alpha-pinene co-treated with Ozone] results in increased expression of FAS mRNA (PMID 32699268)
- [Air Pollutants results in increased abundance of [Acrolein co-treated with methacrylaldehyde co-treated with alpha-pinene co-treated with Ozone]] which results in increased expression of FAS mRNA (PMID 32699268)
- [Acrolein co-treated with Zidovudine] results in increased expression of FASLG protein (PMID 27238871)
- Acrolein promotes the reaction [RELA protein binds to FASLG promoter] (PMID 27238871)
- Acrolein promotes the reaction [Zidovudine promotes the reaction [RELA protein binds to FASLG promoter]] (PMID 27238871)
- Acrolein promotes the reaction [Zidovudine results in increased expression of FASLG mRNA] (PMID 27238871)
- Hydralazine inhibits the reaction [Acrolein promotes the reaction [RELA protein binds to FASLG promoter]] (PMID 27238871)
- Hydralazine inhibits the reaction [Acrolein promotes the reaction [Zidovudine promotes the reaction [RELA protein binds to FASLG promoter]]] (PMID 27238871)
- Hydralazine inhibits the reaction [Acrolein promotes the reaction [Zidovudine results in increased expression of FASLG mRNA]] (PMID 27238871)
- Hydralazine inhibits the reaction [Acrolein results in increased expression of FASLG mRNA] (PMID 27238871)
- Hydralazine inhibits the reaction [Zidovudine promotes the reaction [Acrolein promotes the reaction [RELA protein binds to FASLG promoter]]] (PMID 27238871)
- Hydralazine inhibits the reaction [Zidovudine promotes the reaction [Acrolein results in increased expression of FASLG mRNA]] (PMID 27238871)
- Zidovudine promotes the reaction [Acrolein promotes the reaction [RELA protein binds to FASLG promoter]] (PMID 27238871)
- Zidovudine promotes the reaction [Acrolein results in increased expression of FASLG mRNA] (PMID 27238871)
- [Acrolein co-treated with methacrylaldehyde co-treated with alpha-pinene co-treated with Ozone] results in increased expression of FASN mRNA (PMID 32699268)
- [Air Pollutants results in increased abundance of [Acrolein co-treated with methacrylaldehyde co-treated with alpha-pinene co-treated with Ozone]] which results in increased expression of FASN mRNA (PMID 32699268)
- [Acrolein co-treated with methacrylaldehyde co-treated with alpha-pinene co-treated with Ozone] results in increased expression of FASTK mRNA (PMID 32699268)
- [Air Pollutants results in increased abundance of [Acrolein co-treated with methacrylaldehyde co-treated with alpha-pinene co-treated with Ozone]] which results in increased expression of FASTK mRNA (PMID 32699268)
- [Acrolein co-treated with methacrylaldehyde co-treated with alpha-pinene co-treated with Ozone] results in increased oxidation of FAT1 mRNA (PMID 32699268)
- [Air Pollutants results in increased abundance of [Acrolein co-treated with methacrylaldehyde co-treated with alpha-pinene co-treated with Ozone]] which results in increased oxidation of FAT1 mRNA (PMID 32699268)
- [Acrolein co-treated with methacrylaldehyde co-treated with alpha-pinene co-treated with Ozone] results in increased oxidation of FBN2 mRNA (PMID 32699268)
- [Air Pollutants results in increased abundance of [Acrolein co-treated with methacrylaldehyde co-treated with alpha-pinene co-treated with Ozone]] which results in increased oxidation of FBN2 mRNA (PMID 32699268)
- [Acrolein co-treated with methacrylaldehyde co-treated with alpha-pinene co-treated with Ozone] results in increased oxidation of FBXL19 mRNA (PMID 32699268)
- [Air Pollutants results in increased abundance of [Acrolein co-treated with methacrylaldehyde co-treated with alpha-pinene co-treated with Ozone]] which results in increased oxidation of FBXL19 mRNA (PMID 32699268)
- [Acrolein co-treated with methacrylaldehyde co-treated with alpha-pinene co-treated with Ozone] results in decreased expression of FBXL4 mRNA (PMID 32699268)
- [Air Pollutants results in increased abundance of [Acrolein co-treated with methacrylaldehyde co-treated with alpha-pinene co-treated with Ozone]] which results in decreased expression of FBXL4 mRNA (PMID 32699268)
- [Acrolein co-treated with methacrylaldehyde co-treated with alpha-pinene co-treated with Ozone] results in increased oxidation of FBXL6 mRNA (PMID 32699268)
- [Air Pollutants results in increased abundance of [Acrolein co-treated with methacrylaldehyde co-treated with alpha-pinene co-treated with Ozone]] which results in increased oxidation of FBXL6 mRNA (PMID 32699268)
- [Acrolein co-treated with methacrylaldehyde co-treated with alpha-pinene co-treated with Ozone] results in decreased expression of and results in increased oxidation of FBXO3 mRNA (PMID 32699268)
- [Air Pollutants results in increased abundance of [Acrolein co-treated with methacrylaldehyde co-treated with alpha-pinene co-treated with Ozone]] which results in decreased expression of and results in increased oxidation of FBXO3 mRNA (PMID 32699268)
- [Acrolein co-treated with methacrylaldehyde co-treated with alpha-pinene co-treated with Ozone] results in increased oxidation of FBXO36 mRNA (PMID 32699268)
- [Air Pollutants results in increased abundance of [Acrolein co-treated with methacrylaldehyde co-treated with alpha-pinene co-treated with Ozone]] which results in increased oxidation of FBXO36 mRNA (PMID 32699268)
- [Acrolein co-treated with methacrylaldehyde co-treated with alpha-pinene co-treated with Ozone] affects the expression of and affects the oxidation of FDFT1 mRNA (PMID 32699268)
- [Acrolein co-treated with methacrylaldehyde co-treated with alpha-pinene co-treated with Ozone] results in decreased expression of FDFT1 protein (PMID 32699268)
- [Acrolein co-treated with methacrylaldehyde co-treated with Ozone] results in decreased expression of and results in increased oxidation of FDFT1 mRNA (PMID 32845096)
- [Acrolein co-treated with methacrylaldehyde co-treated with Ozone] results in decreased expression of FDFT1 protein (PMID 32845096)
- [Air Pollutants results in increased abundance of [Acrolein co-treated with methacrylaldehyde co-treated with alpha-pinene co-treated with Ozone]] which affects the expression of and affects the oxidation of FDFT1 mRNA (PMID 32699268)
- [Air Pollutants results in increased abundance of [Acrolein co-treated with methacrylaldehyde co-treated with alpha-pinene co-treated with Ozone]] which results in decreased expression of FDFT1 protein (PMID 32699268)
- [Acrolein co-treated with methacrylaldehyde co-treated with alpha-pinene co-treated with Ozone] results in decreased expression of FERMT1 mRNA (PMID 32699268)
- [Acrolein co-treated with methacrylaldehyde co-treated with Ozone] results in decreased expression of FERMT1 mRNA (PMID 32845096)
- [Air Pollutants results in increased abundance of [Acrolein co-treated with methacrylaldehyde co-treated with alpha-pinene co-treated with Ozone]] which results in decreased expression of FERMT1 mRNA (PMID 32699268)
- [Acrolein co-treated with methacrylaldehyde co-treated with alpha-pinene co-treated with Ozone] results in increased oxidation of FERMT2 mRNA (PMID 32699268)
- [Air Pollutants results in increased abundance of [Acrolein co-treated with methacrylaldehyde co-treated with alpha-pinene co-treated with Ozone]] which results in increased oxidation of FERMT2 mRNA (PMID 32699268)
- [Acrolein co-treated with methacrylaldehyde co-treated with alpha-pinene co-treated with Ozone] results in increased expression of FGD4 mRNA (PMID 32699268)
- [Air Pollutants results in increased abundance of [Acrolein co-treated with methacrylaldehyde co-treated with alpha-pinene co-treated with Ozone]] which results in increased expression of FGD4 mRNA (PMID 32699268)
- [Acrolein co-treated with methacrylaldehyde co-treated with alpha-pinene co-treated with Ozone] results in decreased expression of FGF2 mRNA (PMID 32699268)
- [Air Pollutants results in increased abundance of [Acrolein co-treated with methacrylaldehyde co-treated with alpha-pinene co-treated with Ozone]] which results in decreased expression of FGF2 mRNA (PMID 32699268)
- [Acrolein co-treated with methacrylaldehyde co-treated with alpha-pinene co-treated with Ozone] affects the expression of FGFR1 mRNA (PMID 32699268)
- [Air Pollutants results in increased abundance of [Acrolein co-treated with methacrylaldehyde co-treated with alpha-pinene co-treated with Ozone]] which affects the expression of FGFR1 mRNA (PMID 32699268)
- [Acrolein co-treated with methacrylaldehyde co-treated with alpha-pinene co-treated with Ozone] results in increased oxidation of FGFRL1 mRNA (PMID 32699268)
- [Air Pollutants results in increased abundance of [Acrolein co-treated with methacrylaldehyde co-treated with alpha-pinene co-treated with Ozone]] which results in increased oxidation of FGFRL1 mRNA (PMID 32699268)
- [Acrolein co-treated with methacrylaldehyde co-treated with alpha-pinene co-treated with Ozone] results in increased expression of FILIP1L mRNA (PMID 32699268)
- [Air Pollutants results in increased abundance of [Acrolein co-treated with methacrylaldehyde co-treated with alpha-pinene co-treated with Ozone]] which results in increased expression of FILIP1L mRNA (PMID 32699268)
- [Acrolein co-treated with methacrylaldehyde co-treated with alpha-pinene co-treated with Ozone] results in increased expression of FIRRM mRNA (PMID 32699268)
- [Air Pollutants results in increased abundance of [Acrolein co-treated with methacrylaldehyde co-treated with alpha-pinene co-treated with Ozone]] which results in increased expression of FIRRM mRNA (PMID 32699268)
- [Acrolein co-treated with methacrylaldehyde co-treated with alpha-pinene co-treated with Ozone] results in increased oxidation of FKRP mRNA (PMID 32699268)
- [Air Pollutants results in increased abundance of [Acrolein co-treated with methacrylaldehyde co-treated with alpha-pinene co-treated with Ozone]] which results in increased oxidation of FKRP mRNA (PMID 32699268)
- [Acrolein co-treated with methacrylaldehyde co-treated with alpha-pinene co-treated with Ozone] results in decreased expression of and results in increased oxidation of FKTN mRNA (PMID 32699268)
- [Air Pollutants results in increased abundance of [Acrolein co-treated with methacrylaldehyde co-treated with alpha-pinene co-treated with Ozone]] which results in decreased expression of and results in increased oxidation of FKTN mRNA (PMID 32699268)
- [Acrolein co-treated with methacrylaldehyde co-treated with alpha-pinene co-treated with Ozone] results in increased oxidation of FLAD1 mRNA (PMID 32699268)
- [Air Pollutants results in increased abundance of [Acrolein co-treated with methacrylaldehyde co-treated with alpha-pinene co-treated with Ozone]] which results in increased oxidation of FLAD1 mRNA (PMID 32699268)
- [Acrolein co-treated with methacrylaldehyde co-treated with alpha-pinene co-treated with Ozone] results in increased oxidation of FLII mRNA (PMID 32699268)
- [Air Pollutants results in increased abundance of [Acrolein co-treated with methacrylaldehyde co-treated with alpha-pinene co-treated with Ozone]] which results in increased oxidation of FLII mRNA (PMID 32699268)
- [Acrolein co-treated with methacrylaldehyde co-treated with Ozone] results in increased expression of FLNA mRNA (PMID 32845096)
- [Acrolein co-treated with methacrylaldehyde co-treated with alpha-pinene co-treated with Ozone] results in increased expression of and results in increased oxidation of FLOT2 mRNA (PMID 32699268)
- [Air Pollutants results in increased abundance of [Acrolein co-treated with methacrylaldehyde co-treated with alpha-pinene co-treated with Ozone]] which results in increased expression of and results in increased oxidation of FLOT2 mRNA (PMID 32699268)
- [Acrolein co-treated with methacrylaldehyde co-treated with alpha-pinene co-treated with Ozone] results in decreased expression of FLRT3 mRNA (PMID 32699268)
- [Air Pollutants results in increased abundance of [Acrolein co-treated with methacrylaldehyde co-treated with alpha-pinene co-treated with Ozone]] which results in decreased expression of FLRT3 mRNA (PMID 32699268)
- [Acrolein co-treated with methacrylaldehyde co-treated with alpha-pinene co-treated with Ozone] results in decreased expression of FN1 mRNA (PMID 32699268)
- [Acrolein co-treated with methacrylaldehyde co-treated with Ozone] results in increased expression of FN1 mRNA (PMID 32845096)
- [Air Pollutants results in increased abundance of [Acrolein co-treated with methacrylaldehyde co-treated with alpha-pinene co-treated with Ozone]] which results in decreased expression of FN1 mRNA (PMID 32699268)
- [Acrolein co-treated with methacrylaldehyde co-treated with alpha-pinene co-treated with Ozone] results in increased oxidation of FN3KRP mRNA (PMID 32699268)
- [Air Pollutants results in increased abundance of [Acrolein co-treated with methacrylaldehyde co-treated with alpha-pinene co-treated with Ozone]] which results in increased oxidation of FN3KRP mRNA (PMID 32699268)
- [Acrolein co-treated with methacrylaldehyde co-treated with alpha-pinene co-treated with Ozone] results in increased oxidation of FNBP1L mRNA (PMID 32699268)
- [Air Pollutants results in increased abundance of [Acrolein co-treated with methacrylaldehyde co-treated with alpha-pinene co-treated with Ozone]] which results in increased oxidation of FNBP1L mRNA (PMID 32699268)
- [Acrolein co-treated with methacrylaldehyde co-treated with alpha-pinene co-treated with Ozone] results in increased oxidation of FNIP1 mRNA (PMID 32699268)
- [Air Pollutants results in increased abundance of [Acrolein co-treated with methacrylaldehyde co-treated with alpha-pinene co-treated with Ozone]] which results in increased oxidation of FNIP1 mRNA (PMID 32699268)
- [Acrolein co-treated with methacrylaldehyde co-treated with alpha-pinene co-treated with Ozone] results in increased oxidation of FNTA mRNA (PMID 32699268)
- [Air Pollutants results in increased abundance of [Acrolein co-treated with methacrylaldehyde co-treated with alpha-pinene co-treated with Ozone]] which results in increased oxidation of FNTA mRNA (PMID 32699268)
- [Acrolein co-treated with methacrylaldehyde co-treated with alpha-pinene co-treated with Ozone] results in decreased expression of and results in increased oxidation of FOCAD mRNA (PMID 32699268)
- [Air Pollutants results in increased abundance of [Acrolein co-treated with methacrylaldehyde co-treated with alpha-pinene co-treated with Ozone]] which results in decreased expression of and results in increased oxidation of FOCAD mRNA (PMID 32699268)
- [Acrolein co-treated with methacrylaldehyde co-treated with alpha-pinene co-treated with Ozone] affects the expression of FOS mRNA (PMID 32699268)
- [Acrolein co-treated with methacrylaldehyde co-treated with Ozone] results in increased expression of FOS mRNA (PMID 32845096)
- [Air Pollutants results in increased abundance of [Acrolein co-treated with methacrylaldehyde co-treated with alpha-pinene co-treated with Ozone]] which affects the expression of FOS mRNA (PMID 32699268)
- [Acrolein co-treated with methacrylaldehyde co-treated with alpha-pinene co-treated with Ozone] results in decreased expression of FOXK1 mRNA (PMID 32699268)
- [Air Pollutants results in increased abundance of [Acrolein co-treated with methacrylaldehyde co-treated with alpha-pinene co-treated with Ozone]] which results in decreased expression of FOXK1 mRNA (PMID 32699268)
- [Acrolein co-treated with methacrylaldehyde co-treated with alpha-pinene co-treated with Ozone] results in decreased expression of FOXP1 mRNA (PMID 32699268)
- [Air Pollutants results in increased abundance of [Acrolein co-treated with methacrylaldehyde co-treated with alpha-pinene co-treated with Ozone]] which results in decreased expression of FOXP1 mRNA (PMID 32699268)
- [Acrolein co-treated with methacrylaldehyde co-treated with alpha-pinene co-treated with Ozone] results in increased oxidation of FPGS mRNA (PMID 32699268)
- [Air Pollutants results in increased abundance of [Acrolein co-treated with methacrylaldehyde co-treated with alpha-pinene co-treated with Ozone]] which results in increased oxidation of FPGS mRNA (PMID 32699268)
- [Acrolein co-treated with methacrylaldehyde co-treated with alpha-pinene co-treated with Ozone] results in increased oxidation of FRMD6 mRNA (PMID 32699268)
- [Acrolein co-treated with methacrylaldehyde co-treated with Ozone] results in increased oxidation of FRMD6 mRNA (PMID 32845096)
- [Air Pollutants results in increased abundance of [Acrolein co-treated with methacrylaldehyde co-treated with alpha-pinene co-treated with Ozone]] which results in increased oxidation of FRMD6 mRNA (PMID 32699268)
- [Acrolein co-treated with methacrylaldehyde co-treated with alpha-pinene co-treated with Ozone] results in increased oxidation of FSBP mRNA (PMID 32699268)
- [Air Pollutants results in increased abundance of [Acrolein co-treated with methacrylaldehyde co-treated with alpha-pinene co-treated with Ozone]] which results in increased oxidation of FSBP mRNA (PMID 32699268)
- [Acrolein co-treated with methacrylaldehyde co-treated with alpha-pinene co-treated with Ozone] results in decreased expression of FSD1L mRNA (PMID 32699268)
- [Air Pollutants results in increased abundance of [Acrolein co-treated with methacrylaldehyde co-treated with alpha-pinene co-treated with Ozone]] which results in decreased expression of FSD1L mRNA (PMID 32699268)
- [Acrolein co-treated with methacrylaldehyde co-treated with alpha-pinene co-treated with Ozone] results in decreased expression of and results in increased oxidation of FTH1 mRNA (PMID 32699268)
- [Air Pollutants results in increased abundance of [Acrolein co-treated with methacrylaldehyde co-treated with alpha-pinene co-treated with Ozone]] which results in decreased expression of and results in increased oxidation of FTH1 mRNA (PMID 32699268)
- [Acrolein co-treated with methacrylaldehyde co-treated with alpha-pinene co-treated with Ozone] results in increased oxidation of FTO mRNA (PMID 32699268)
- [Air Pollutants results in increased abundance of [Acrolein co-treated with methacrylaldehyde co-treated with alpha-pinene co-treated with Ozone]] which results in increased oxidation of FTO mRNA (PMID 32699268)
- [Acrolein co-treated with methacrylaldehyde co-treated with alpha-pinene co-treated with Ozone] results in decreased expression of FUS mRNA (PMID 32699268)
- [Air Pollutants results in increased abundance of [Acrolein co-treated with methacrylaldehyde co-treated with alpha-pinene co-treated with Ozone]] which results in decreased expression of FUS mRNA (PMID 32699268)
- [Acrolein co-treated with methacrylaldehyde co-treated with alpha-pinene co-treated with Ozone] results in decreased expression of FYCO1 mRNA (PMID 32699268)
- [Air Pollutants results in increased abundance of [Acrolein co-treated with methacrylaldehyde co-treated with alpha-pinene co-treated with Ozone]] which results in decreased expression of FYCO1 mRNA (PMID 32699268)
- [Acrolein co-treated with methacrylaldehyde co-treated with alpha-pinene co-treated with Ozone] results in increased oxidation of FZD3 mRNA (PMID 32699268)
- [Air Pollutants results in increased abundance of [Acrolein co-treated with methacrylaldehyde co-treated with alpha-pinene co-treated with Ozone]] which results in increased oxidation of FZD3 mRNA (PMID 32699268)
- [Acrolein co-treated with methacrylaldehyde co-treated with alpha-pinene co-treated with Ozone] results in increased oxidation of FZR1 mRNA (PMID 32699268)
- [Air Pollutants results in increased abundance of [Acrolein co-treated with methacrylaldehyde co-treated with alpha-pinene co-treated with Ozone]] which results in increased oxidation of FZR1 mRNA (PMID 32699268)
- [Acrolein co-treated with methacrylaldehyde co-treated with alpha-pinene co-treated with Ozone] results in decreased expression of G3BP1 mRNA (PMID 32699268)
- [Air Pollutants results in increased abundance of [Acrolein co-treated with methacrylaldehyde co-treated with alpha-pinene co-treated with Ozone]] which results in decreased expression of G3BP1 mRNA (PMID 32699268)
- [Acrolein co-treated with methacrylaldehyde co-treated with alpha-pinene co-treated with Ozone] results in increased expression of GAA mRNA (PMID 32699268)
- [Acrolein co-treated with methacrylaldehyde co-treated with Ozone] results in increased expression of GAA mRNA (PMID 32845096)
- [Air Pollutants results in increased abundance of [Acrolein co-treated with methacrylaldehyde co-treated with alpha-pinene co-treated with Ozone]] which results in increased expression of GAA mRNA (PMID 32699268)
- [Acrolein co-treated with methacrylaldehyde co-treated with alpha-pinene co-treated with Ozone] results in increased expression of GABBR1 mRNA (PMID 32699268)
- [Acrolein co-treated with methacrylaldehyde co-treated with Ozone] results in increased expression of GABBR1 mRNA (PMID 32845096)
- [Air Pollutants results in increased abundance of [Acrolein co-treated with methacrylaldehyde co-treated with alpha-pinene co-treated with Ozone]] which results in increased expression of GABBR1 mRNA (PMID 32699268)
- [Acrolein co-treated with methacrylaldehyde co-treated with alpha-pinene co-treated with Ozone] results in increased oxidation of GABPA mRNA (PMID 32699268)
- [Air Pollutants results in increased abundance of [Acrolein co-treated with methacrylaldehyde co-treated with alpha-pinene co-treated with Ozone]] which results in increased oxidation of GABPA mRNA (PMID 32699268)
- [Acrolein co-treated with methacrylaldehyde co-treated with Ozone] results in decreased expression of GABPB1 mRNA (PMID 32845096)
- [Acrolein co-treated with methacrylaldehyde co-treated with Ozone] results in increased oxidation of GALNT10 mRNA (PMID 32845096)
